SETMAR (Homo sapiens): relations recorded in PhosphoSitePlus

SETMAR has its phosphorylation controlled by CHEK1 [PMID 19664994, 19690332, 20068231, 20562096, 21406692, 21712546 and 13 more].